MNXR173583: R08773

Reaction: O2 + 2-Polyprenyl-6-methoxyphenol = 2-Polyprenyl-6-methoxy-1,4-benzoquinone + H2O
Mass and charge balanced.
Compounds:
- O2 (MNXM735438; chebi:15379), O2, charge 0, SMILES O=O
- 2-Polyprenyl-6-methoxyphenol (MNXM736938; hmdb:HMDB0060355), C17H24O2, charge 0, SMILES COC1=CC=CC(C/C=C(\C)CCC=C(C)C)=C1O
- 2-Polyprenyl-6-methoxy-1,4-benzoquinone (MNXM736936; hmdb:HMDB0060354), C17H22O3, charge 0, SMILES COC1=CC(=O)C=C(C/C=C(\C)CCC=C(C)C)C1=O
- H2O (WATER; mnx:WATER), H2O, charge 0, SMILES [H]O[H]
EC numbers: 1.14.13.-

The same reaction in each source database:
- ModelSEED rxn15782 (R08773): O2 + 2-Polyprenyl-6-methoxyphenol = H2O + 2-Polyprenyl-6-methoxy-1,4-benzoquinone
